Flrt1: innate immunity interactions
Curated in InnateDB. Organism: Mus musculus.

- Sox2 physically associates with Flrt1 gene (physical association; Flrt1 DNA). chromatin immunoprecipitation assay, squamous epithelial cell, squamous cell carcinoma cell, PMID 24909994